EC 4.4.1.5: lactoylglutathione lyase (BRENDA) (part 3 of 9)
Reaction: (R)-S-lactoylglutathione = glutathione + 2-oxopropanal
Application in Homo sapiens: medicine (possible role of glyoxalase I in the chemoresistance displayed by kidney tumor, possible use of glyoxalase I inhibitors as anticancer drugs, increase in glyoxalase I lowers level of the potent apoptosis activator methylglyoxal) [Antognelli 2006]; medicine (glyoxalase I is critical for pericyte survival under hyperglycemic conditions, its inactivation and/or down-regulation by NO donor may contribute to pericyte death by apoptosis during early stages of diabetic retinopathy) [Miller 2006]; medicine (decrease of glyoxalase I expression with increasing Alzheimers disease stage might be one reason for methylglyoxal-induced neuronal impairment, apoptosis, and advanced glycation end formation in plaques and tangles) [Kuhla 2007]; medicine (Glo-I is a molecular target for treatment of Bcr-Abl+ leukemias and, in particular, Abl TKI-resistant quiescent Bcr-Abl+ leukemic cells that have acquired stem-like characteristics in the process of adapting to a hypoxic environment) [Takeuchi 2010]; medicine (polymorphisms in glyoxalase 1 gene are not associated with the prevalence of hypertension, markers of atherosclerosis and advanced glycation endproducts and are weakly associated with pulse pressure and systolic blood pressure, impaired glucose metabolism and type 2 diabetes mellitus) [Engelen 2009]; analysis (flow cytometry method for GLO-1 detection in human leukocytes isolated from peripheral blood samples to investigate GLO-1 expression in leukocyte subsets from type 1 and 2 diabetes mellitus patients. Expression index of GLO-1-positive cells is slightly increased in mononuclear leukocytes from diabetic patients. This result correlates with the increase in GLO-1 activity in the whole blood samples of type 2 diabetes patients) [Skapare 2011]; medicine (flow cytometry method for GLO-1 detection in human leukocytes isolated from peripheral blood samples to investigate GLO-1 expression in leukocyte subsets from type 1 and 2 diabetes mellitus patients. Expression index of GLO-1-positive cells is slightly increased in mononuclear leukocytes from diabetic patients. This result correlates with the increase in GLO-1 activity in the whole blood samples of type 2 diabetes patients) [Skapare 2011]; medicine (treatment of HL-60 cells leads to significant accumulation of substrate methylglyoxal and the caspase 3 activity of the cell lysate increases. Compound shows anti-proliferative activity against HL-60 cells) [Hikita 2015]
Names used in Homo sapiens: GLXI [Creighton 2001, Sukdeo 2008, Honek 2014]; glyoxalase I [Creighton 2001, Mitsumoto 1999, Cameron 1999, Sakamoto 2000, Himo 2001, ichter 2001, Lupidi 2001b, Davidson 2002, Antognelli 2006, Miller 2006, Ariza 2006, Kuhla 2007, Korybalska 2006, Kalousova 2008, Takasawa 2008, Sukdeo 2008, de Hemptinne 2009, Inagi 2010, Mailankot 2009, Liu 2010, Louie 2010, Antognelli 2009, Germanova 2009, Davies 2009, Engelen 2009]; glyoxalase I [More 2009, Helgager 2010, Bair 2010, Karg 2009, Birkenmeier 2010, Thornalley 2009, Hanssen 2014, Deponte 2014, Honek 2014, Wortmann 2014, Chiba 2012, Holewinski 2014]; Glo1 [Sakamoto 2000, Akoachere 2005, Ariza 2006, Ahmed 2008, de Hemptinne 2009, Antognelli 2009, Engelen 2009, Bair 2010, Thornalley 2010, Birkenmeier 2010, Hanssen 2014, Deponte 2014, Honek 2014, Wortmann 2014, Chiba 2012, Holewinski 2014, Hikita 2015]; Glx I [Himo 2001]; gly-I [Davidson 2002, Louie 2010]; GLO-I [Korybalska 2006, Takeuchi 2010]; glyoxalase 1 [Ahmed 2008]; GLO I [Takasawa 2008]; rhGLO I (His-tagged GLO I protein) [Takasawa 2008]; GloI [Mailankot 2009, Liu 2010]; glyoxalase-I [Takeuchi 2010]; GLO-1 [Davies 2009, Helgager 2010, Skapare 2011]; Glx-I [More 2009]; glyoxalase-1 [Thornalley 2010]; GloA [Honek 2014]; S-D-lactoylglutathione methylglyoxal lyase (isomerizing) [Honek 2014]

Protein in Saccharomyces cerevisiae: studied in [vander Jagt 1989, Marmstal 1979a, Douglas 1983, Douglas 1979, Marmstal 1978, Racker 1951, Ekwall 1973, Shih 1997, Caccuri 1993, Allen 1993a, Kimura 1993, Ito 1992, Creighton 2001, Frickel 2001, Lupidi 2001a, Lupidi 2001b, More 2006, More 2007, Takatsume 2010, Honek 2014]; DKD-5D-H [Murata 1986]; permeabilized with 0.01% (w/v) digitonin [Miranda 2008]; strains BY4741, null mutant DELTAglo1, and overexpressed strain YEpGLO1 [Ispolnov 2008]
Reaction and mechanism in Saccharomyces cerevisiae: (R)-S-lactoylglutathione = glutathione + 2-oxopropanal (mechanism) [vander Jagt 1989]
Natural substrates and products in Saccharomyces cerevisiae: glutathione + methylglyoxal -> ? (detoxification of methylglyoxal) [Murata 1986, Kimura 1993]; glutathione-methylglyoxal hemithioacetal -> (R)-S-lactoylglutathione (glutathione-methylglyoxal hemithioacetal is formed non-enzymatically from methylglyoxal and glutathione) [Creighton 2001, Frickel 2001, Lupidi 2001a, Lupidi 2001b]; methylglyoxal + glutathione -> (R)-S-lactoylglutathione [Takatsume 2010]; glutathione + methylglyoxal -> (R)-S-lactoylglutathione [Honek 2014]
Substrates and products in Saccharomyces cerevisiae: glutathione + methylglyoxal -> S-lactoylglutathione [vander Jagt 1989, Murata 1986, Marmstal 1979a, Racker 1951, Kimura 1993, Ito 1992]; glutathione + p-chlorophenylglyoxal -> S-(4-chloro)mandeloylglutathione [vander Jagt 1989]; glutathione + phenylglyoxal -> S-mandeloylglutathione [vander Jagt 1989, Marmstal 1979a]; activity with glutathione analogs [vander Jagt 1989]; glutathione + methylglyoxal -> S-lactoylglutathione (stereospecifically transfers hydrogen to form S-D-lactoylglutathione from methylglyoxal and glutathione) [Ekwall 1973]; glutathione + methylglyoxal -> S-lactoylglutathione (the substrat is the hemithioacetal of methylglyoxal and glutathione) [Shih 1997]; glutathione + methylglyoxal -> S-D-lactoylglutathione [More 2006, More 2007, Miranda 2008]; glutathione + 2-oxopropanal <=> (R)-S-lactoylglutathione [Miranda 2008]; glutathione + methylglyoxal -> S-((R)-lactoyl)glutathione (glutathione reacts with methylglyoxal forming a hemithioacetal, and then glyoxlase I catalyses the formation of S-D-lactoylglutathione) [Miranda 2008]; the glyoxalase I activity is measured spectrophotometrically by S-D-lactoylglutathione formation at 240 nm [Miranda 2008]; methylglyoxal + glutathione -> S-((R)-lactoyl)glutathione (permeabilized cell suspensions, 30°C, pH 7.1; product: formation is monitored by measuring the increase at 240 nm) [Ispolnov 2008]; glutathione + methylglyoxal -> (R)-S-lactoylglutathione (the reverse reaction from the hemithioacetate intermediate proceeds non-enzymatically) [Honek 2014]
Cofactors in Saccharomyces cerevisiae: glutathione [Takatsume 2010]
Metals and ions in Saccharomyces cerevisiae: Zn2+ (metalloenzyme with one Zn2+ per subunit) [vander Jagt 1989]; Ca2+ (restores activity after EDTA treatment) [Murata 1986]; Fe2+ (activates) [Murata 1986]; Mg2+ (restores activity after EDTA treatment) [Murata 1986]; Zn2+ (required for activity, 1 Zn2+ per subunit) [Creighton 2001]; Fe2+ (at least one iron per enzyme molecule, the second metal is zinc or manganese, apparantly depending on growth conditions) [Frickel 2001]; Mn2+ (can replace Zn2+) [Frickel 2001]; Zn2+ [Frickel 2001, More 2007]; Zn2+ (activates, Zn2+ -activation class) [Honek 2014]
Activators (+) in Saccharomyces cerevisiae: polyamines (activate) [Murata 1986]
Inhibitors (-) in Saccharomyces cerevisiae: EDTA [Murata 1986]; GSH (non-linear inhibition) [Marmstal 1979a]; bilirubin [Douglas 1983]; Chlorophyllin [Douglas 1983]; coproporphyrin (weak) [Douglas 1983]; Haemin [Douglas 1983]; meso-tetrasubstituted porphyrines [Douglas 1983]; pH-dependence of inhibition by porphyrins [Douglas 1983]; protoporphyrin [Douglas 1983]; S-(p-bromobenzyl)glutathione [Douglas 1983, Allen 1993a]; 2,3-Dihydroxybenzoic acid [Douglas 1979]; D-glucono-delta-lactone (weak) [Douglas 1979]; D-isoascorbate [Douglas 1979]; Dansyl chloride [Douglas 1979]; dihydroxyfumaric acid [Douglas 1979]; maltol [Douglas 1979]; rhodizonic acid [Douglas 1979]; squaric acid [Douglas 1979]; 1-chloro-2,4-dinitrobenzene not reduced by dithiothreitol [Caccuri 1993]; 3-hydroxyflavone [Allen 1993a]; chrysin [Allen 1993a]; coumarin-10 [Allen 1993a]; coumarin-4 [Allen 1993a]; coumarin-5 [Allen 1993a]; coumarin-8 [Allen 1993a]; coumarin-9 [Allen 1993a]; fisetin [Allen 1993a]; Lapachol [Allen 1993a]; Lawsone [Allen 1993a]; substrate-analogue inhibitors and transition-state inhibitors [Allen 1993a]; morin [Allen 1993a]; myricetin [Allen 1993a]; norlapachol [Allen 1993a]; para-substituted S-benzylglutathione [Allen 1993a]; phthicol [Allen 1993a]; purpurogallin [Allen 1993a]; quercetin [Allen 1993a, Ito 1992]; baicalein [Ito 1992]; cromoglycate (0.1 mM, 50% inhibition) [Ito 1992]; S-(1-naphthylmethyl)-glutathione [Ito 1992]; S-(2-chlorobenzyl)-glutathione [Ito 1992]; S-(2-hydroxybenzyl)-glutathione [Ito 1992]; S-benzyl-glutathione [Ito 1992]; S-hexylglutathione [Frickel 2001]; S-bromobenzylglutathione [Lupidi 2001a]; S-p-nitrobenzylglutathione [Lupidi 2001a]; L-gamma-glutamyl-S-[(4-bromophenyl)(hydroxy)carbamoyl]-L-cysteinylglycine (hydroxamic acid-based transition state inhibitor, unstable toward gamma-glutamyltranspeptidase) [More 2006]; N-[[(2S)-2-amino-2-carboxyethyl]carbamoyl]-S-[(4-bromophenyl)(hydroxy)carbamoyl]-L-cysteinylglycine (tight-binding competitive inhibitor, stable toward gamma-glutamyltranspeptidase) [More 2006]; S-p-bromobenzyl glutathione (competitive inhibitor, unstable toward gamma-glutamyltranspeptidase) [More 2006]; L-gamma-glutamyl-N-(4-bromophenyl)-N-hydroxy-L-glutaminylglycine (tight-binding carboanalog of hydroxamate) [More 2007]; N-[(1S,4Z)-1-[(carboxymethyl)carbamoyl]-4-hydroxy-6-oxohept-4-en-1-yl]-L-glutamine (beta-ketoester, competetive inhibitor) [More 2007]; N-[(1S,4Z)-6-(4-bromophenyl)-1-[(carboxymethyl)carbamoyl]-4-hydroxy-6-oxohex-4-en-1-yl]-L-glutamine (beta-ketoester, competetive inhibitor) [More 2007]
Inhibitors (-) in Saccharomyces cerevisiae: N2-[[(2S)-2-amino-2-carboxyethyl]carbamoyl]-N-(4-bromophenyl)-N-hydroxy-L-glutaminylglycine (tight-binding carboanalog of hydroxamate) [More 2007]; methylglyoxal toxicity is evaluated by viability assays using BY4741 and the null mutant DELTAglo1, lacking the glyoxalase I activity. The reference BY4741 strain shows no methylglyxoal toxicity up to 10 mM. In contrast, strains with deficiencies in the glyoxalase system, i.e. DELTAglo1 have decreased viability, progessively more severe with increasing methylglyoxal concentration [Ispolnov 2008]; phosphate (750 mM, strain BY4741, about 2fold decrease of glyoxalase I. In the YEpGLO1 strain, glyoxalase is higher than in BY4741, consistant with the overexpression of the glo1 gene. Enzyme inactivation is observed, cells subjected to 750 mM phosphate still show an increase of about 1.7fold relatively to BY4741 glyoxalase I activity) [Ispolnov 2008]
Ki in Saccharomyces cerevisiae: 0.1 mM for chromoglycate [Ito 1992]; 0.015 mM for S-hexylglutathione [Frickel 2001]; 0.0057 mM for S-bromobenzylglutathione [Lupidi 2001a]; 0.083 mM for S-p-nitrobenzylglutathione [Lupidi 2001a]; 0.00219 mM for N-[[(2S)-2-amino-2-carboxyethyl]carbamoyl]-S-[(4-bromophenyl)(hydroxy)carbamoyl]-L-cysteinylglycine [More 2006]; 0.00000617 mM for L-gamma-glutamyl-N-(4-bromophenyl)-N-hydroxy-L-glutaminylglycine [More 2007]; 0.0000326 mM for N2-[[(2S)-2-amino-2-carboxyethyl]carbamoyl]-N-(4-bromophenyl)-N-hydroxy-L-glutaminylglycine [More 2007]; 0.06688 mM for N-[(1S,4Z)-6-(4-bromophenyl)-1-[(carboxymethyl)carbamoyl]-4-hydroxy-6-oxohex-4-en-1-yl]-L-glutamine [More 2007]; 0.1124 mM for N-[(1S,4Z)-1-[(carboxymethyl)carbamoyl]-4-hydroxy-6-oxohept-4-en-1-yl]-L-glutamine [More 2007]
KM in Saccharomyces cerevisiae: 0.06 mM for alpha-deuteriophenylglyoxal [vander Jagt 1989]; 0.19 mM for perdeuteriomethylglyoxal [vander Jagt 1989]; 0.2 mM for Phenylglyoxal [vander Jagt 1989]; 0.32 mM for methylglyoxal [vander Jagt 1989]; 0.21 mM for Phenylglyoxal [Marmstal 1979a]; 0.53 mM for methylglyoxal [Marmstal 1979a]; 0.41 mM for glutathione-methylglyoxal hemithioacetal (30°C, pH 7.0) [Frickel 2001]; 0.35 mM for glutathione [More 2006]; 0.35 mM for methylglyoxal [More 2006]; 0.5 mM for methylglyoxal [More 2007]; 1.03 mM for methylglyoxal (the apparent kinetic parameters are determined by varying the hemithioacetal concentration between 0.3 and 1.5 mM, which is obtained by the nonenzymatic reaction between glutathione and methylglyoxal) [Miranda 2008]
kcat in Saccharomyces cerevisiae: 1820 s-1 for methylglyoxal [Marmstal 1979a]; 6700 s-1 for Phenylglyoxal [Marmstal 1979a]; 1700 s-1 for glutathione-methylglyoxal hemithioacetal (30°C, pH 7.0) [Frickel 2001]; 258.3 s-1 for glutathione (the apparent kinetic parameters are determined by using hemithioacetal as substrate, which is obtained by the nonenzymatic reaction between glutathione and methylglyoxal) [Miranda 2008]
Specific activity in Saccharomyces cerevisiae: 963 µmol/min/mg [Murata 1986]; 1130 µmol/min/mg [Marmstal 1979a]
Expression in Saccharomyces cerevisiae: up-regulated (the expression of GLO1 is induced following treatment with Ca2+ and is dependent on the mitogen-activated protein kinase Hog1 protein and the Msn2/Msn4 transcription factors, the Ca2+-induced expression of GLO1 is enhanced in the presence of FK506) [Takatsume 2010]
Source tissue in Saccharomyces cerevisiae: permeabilized cells of Saccharomyces cerevisiae, with 0.01% (w/v) digitonin [Miranda 2008]
Variants in Saccharomyces cerevisiae: E163Q (58% of wild-type kcat) [Frickel 2001]; E163Q/E318Q (0.02% of wild-type kcat) [Frickel 2001]; E318Q (16% of wild-type kcat) [Frickel 2001]; DELTAglo1 (glyoxalase I null mutant) [Ispolnov 2008]; YEpGLO1 (overexpressing mutant, shows increased methylglyoxal resistance) [Ispolnov 2008]
Subunits in Saccharomyces cerevisiae: monomer (1 * 33000, SDS-PAGE) [Murata 1986]; monomer (1 * 32000, SDS-PAGE) [Marmstal 1978]; monomer (single polypeptide with two active sites that catalyze the same reaction) [Frickel 2001]
Molecular weight in Saccharomyces cerevisiae: 33000 Da (gel giltration) [Murata 1986]; 32000 Da (gel filtration) [Marmstal 1979a, Marmstal 1978]
pH optimum in Saccharomyces cerevisiae: 6.6 [More 2006]; 6.5 (assay at) [Miranda 2008]; 7.1 (assay at) [Ispolnov 2008]
Temperature optimum in Saccharomyces cerevisiae: 30 °C (assay at) [Ispolnov 2008]
Cloning in Saccharomyces cerevisiae: expression in Escherichia coli [Kimura 1993, Frickel 2001]; overexpressing mutant YEpGLO1, shows increased methylglyoxal resistance [Ispolnov 2008]
Purification in Saccharomyces cerevisiae: recombinant glyoxalase I [Frickel 2001]
Application in Saccharomyces cerevisiae: drug development (design of a metabolically stable glyoxalase-I inhibitor, which may be useful in potentiating the antitumor activity of alpha-ketoaldehydes) [More 2006]; drug development (beta-ketoesters function as a possible zinc-chelating component of Glx-I inhibitors) [More 2007]; analysis (practical experiments for students to determine the effect of exposure to oxidative stress conditions on yeast glyoxalase I, investigation of kinetic parameters) [Miranda 2008]
Names used in Saccharomyces cerevisiae: glyoxalase I [Creighton 2001, Frickel 2001, Lupidi 2001a, Lupidi 2001b, Miranda 2008, Ispolnov 2008, Takatsume 2010, Honek 2014]; Glx-I [More 2006]; glyoxalase-I [More 2006, More 2007]; S-D-lactoylglutathione:methylglyoxal lyase [Miranda 2008]; Glo1 [Takatsume 2010, Honek 2014]; GloA [Honek 2014]; GLXI [Honek 2014]; S-D-lactoylglutathione methylglyoxal lyase (isomerizing) [Honek 2014]

References:
[vander Jagt 1989] vander Jagt, D.L. The glyoxalase system (1989), Coenzymes and cofactors, Glutathione, Chem. Biochem. Med. Aspects Pt. A (Dolphin D, Poulson R, Avromonic O, eds. ) John Wiley & Sons, New York, 3, 597-641.
[Murata 1986] Murata, K.; Saikusa, T.; Watanabe, K.; Inoue, Y.; Fukuda, Y.; Shimosaka, M.; Kimura, A. Complete purification of yeast glyoxalase I and its activation by ferrous ions and polyamines (1986), Agric. Biol. Chem., 50, 2381-2383.
[Marmstal 1979a] Marmstal, E.; Aronsson, A.C.; Mannervik, B. Comparison of glyoxalase I purified from yeast (Saccharomyces cerevisiae) with the enzyme from mammalian sources (1979), Biochem. J., 183, 23-30.
[Douglas 1983] Douglas, K.T.; Sharif, J.G. pH Dependence of the inhibition of yeast glyoxalase I by porphyrins (1983), Biochim. Biophys. Acta, 748, 184-193.
[Douglas 1979] Douglas, K.T.; Nadvi, I.N. Inhibition of glyoxalase I: a possible transition-state analogue inhibitor approach to potential antineoplastic agents (1979), FEBS Lett., 106, 393-396.
[Marmstal 1978] Marmstal, E.; Mannervik, B. Subunit structure of glyoxalase I from yeast (1978), FEBS Lett., 85, 275-278.
[Racker 1951] Racker, E. The mechanism of action of glyoxalase (1951), J. Biol. Chem., 190, 685-696.
[Ekwall 1973] Ekwall, K.; Mannervik, B. The stereochemical configuration of the lactoyl group of S-lactoylglutathionine formed by the action of glyoxalase I from porcine erythrocytes and yeast (1973), Biochim. Biophys. Acta, 297, 297-299.
[Shih 1997] Shih, M.J.; Edinger, J.W.; Creighton, D.J. Diffusion-dependent kinetic properties of glyoxalase I and estimates of the steady-state concentrations of glyoxalase-pathway intermediates in glycolyzing erythrocytes (1997), Eur. J. Biochem., 244, 852-857.
[Caccuri 1993] Caccuri, A.M.; Risitano, A.; Marmocchi, F.; Venardi, G.; Aureli, G.; Petruzzelli, R.; Desideri, A. Reinvestigation of the role of thiol groups of glyoxalase I purified from yeast (Saccharomyces cerevisiae) (1993), Biochim. Biophys. Acta, 1202, 157-160.
[Allen 1993a] Allen, R.E.; Lo, T.W.C.; Thornalley, P.J. Inhibitors of glyoxalase I: design, synthesis, inhibitory characteristics and biological evaluation (1993), Biochem. Soc. Trans., 21, 535-540.
[Kimura 1993] Kimura, A.; Inoue, Y. Glyoxalase I in micro-organisms: molecular characteristics, genetics and biochemical regulation (1993), Biochem. Soc. Trans., 21, 518-522.
[Ito 1992] Ito, M.; Sadakane, K.; Shiotsuki, T.; Eto, M. Effects of substrate- (glutathione-) and inhibitor- (flavonoid-) analogues on glyoxalase I activity (1992), Biosci. Biotechnol. Biochem., 56, 1461-1462.
[Creighton 2001] Creighton, D.J.; Hamilton, D.S. Brief history of glyoxalase I and what we have learned about metal ion-dependent, enzyme-catalyzed isomerizations (2001), Arch. Biochem. Biophys., 387, 1-10.
[Mitsumoto 1999] Mitsumoto, A.; Kim, K.R.; Oshima, G.; Kunimoto, M.; Okawa, K.; Iwamatsu, A.; Nakagawa, Y. Glyoxalase I is a novel nitric-oxide-responsive protein (1999), Biochem. J., 344, 837-844.
[Cameron 1999] Cameron, A.D.; Ridderstrom, M.; Olin, B.; Kavarana, M.J.; Creighton, D.J.; Mannervik, B. Reaction mechanism of glyoxalase I explored by an X-ray crystallographic analysis of the human enzyme in complex with a transition state analogue (1999), Biochemistry, 38, 13480-13490.
[Sakamoto 2000] Sakamoto, H.; Mashima, T.; Kizaki, A.; Dan, S.; Hashimoto, Y.; Naito, M.; Tsuruo, T. Glyoxalase I is involved in resistance of human leukemia cells to antitumor agent-induced apoptosis (2000), Blood, 95, 3214-3218.
[Himo 2001] Himo, F.; Siegbahn, P.E. Catalytic mechanism of glyoxalase I: a theoretical study (2001), J. Am. Chem. Soc., 123, 10280-10289.
[ichter 2001] ichter, U.; Krauss, M. Active site structure and mechanism of human glyoxalase I-an ab initio theoretical study (2001), J. Am. Chem. Soc., 123, 6973-6982.
[Frickel 2001] Frickel, E.M.; Jemth, P.; Widersten, M.; Mannervik, B. Yeast glyoxalase I is a monomeric enzyme with two active sites (2001), J. Biol. Chem., 276, 1845-1849.
[Lupidi 2001a] Lupidi, G.; Venardi, G.; Bollettini, M.; Marmocchi, F.; Rotilio, G. Purification and partial characterization of glyoxalase I from bovine brain (2001), Prep. Biochem. Biotechnol., 31, 305-316.
[Lupidi 2001b] Lupidi, G.; Bollettini, M.; Venardi, G.; Marmocchi, F.; Rotilio, G. Functional residues on the enzyme active site of glyoxalase I from bovine brain (2001), Prep. Biochem. Biotechnol., 31, 317-329.
[Davidson 2002] Davidson, S.D.; Milanesa, D.M.; Mallouh, C.; Choudhury, M.S.; Tazaki, H.; Konno, S. A possible regulatory role of glyoxalase I in cell viability of human prostate cancer (2002), Urol. Res., 30, 116-121.
[Akoachere 2005] Akoachere, M.; Iozef, R.; Rahlfs, S.; Deponte, M.; Mannervik, B.; Creighton, D.J.; Schirmer, H.; Becker, K. Characterization of the glyoxalases of the malarial parasite Plasmodium falciparum and comparison with their human counterparts (2005), Biol. Chem., 386, 41-52.
[More 2006] More, S.S.; Vince, R. A metabolically stable tight-binding transition-state inhibitor of glyoxalase-I (2006), Bioorg. Med. Chem. Lett., 16, 6039-6042.
[More 2007] More, S.S.; Vince, R. Design, synthesis, and binding studies of bidentate Zn-chelating peptidic inhibitors of glyoxalase-I (2007), Bioorg. Med. Chem. Lett., 17, 3793-3797.
[Antognelli 2006] Antognelli, C.; Baldracchini, F.; Talesa, V.N.; Costantini, E.; Zucchi, A.; Mearini, E. Overexpression of glyoxalase system enzymes in human kidney tumor (2006), Cancer J., 12, 222-228.
[Miller 2006] Miller, A.G.; Smith, D.G.; Bhat, M.; Nagaraj, R.H. Glyoxalase I is critical for human retinal capillary pericyte survival under hyperglycemic conditions (2006), J. Biol. Chem., 281, 11864-11871.
[Ariza 2006] Ariza, A.; Vickers, T.J.; Greig, N.; Armour, K.A.; Dixon, M.J.; Eggleston, I.M.; Fairlamb, A.H.; Bond, C.S. Specificity of the trypanothione-dependent Leishmania major glyoxalase I: structure and biochemical comparison with the human enzyme (2006), Mol. Microbiol., 59, 1239-1248.
[Kuhla 2007] Kuhla, B.; Boeck, K.; Schmidt, A.; Ogunlade, V.; Arendt, T.; Muench, G.; Lueth, H.J. Age- and stage-dependent glyoxalase I expression and its activity in normal and Alzheimers disease brains (2007), Neurobiol. Aging, 28, 29-41.
[Korybalska 2006] Korybalska, K.; Wisniewska-Elnur, J.; Trominska, J.; Joerres, A.; Breborowicz, A.; Witowski, J. The role of the glyoxalase pathway in reducing mesothelial toxicity of glucose degradation products (2006), Perit. Dial. Int., 26, 259-265.
[Ahmed 2008] Ahmed, U.; Dobler, D.; Larkin, S.J.; Rabbani, N.; Thornalley, P.J. Reversal of hyperglycemia-induced angiogenesis deficit of human endothelial cells by overexpression of glyoxalase 1 in vitro (2008), Ann. N. Y. Acad. Sci., 1126, 262-264.
[Kalousova 2008] Kalousova, M.; Germanova, A.; Jachymova, M.; Mestek, O.; Tesar, V.; Zima, T. A419C (E111A) polymorphism of the glyoxalase I gene and vascular complications in chronic hemodialysis patients (2008), Ann. N. Y. Acad. Sci., 1126, 268-271.
[Miranda 2008] Miranda, H.V.; Ferreira, A.E.; Quintas, A.; Cordeiro, C.; Freire, A.P. Measuring intracellular enzyme concentrations. Assessing the effect of oxidative stress on the amount of glyoxalase I (2008), Biochem. Mol. Biol. Educ., 36, 135-138.
[Takasawa 2008] Takasawa, R.; Takahashi, S.; Saeki, K.; Sunaga, S.; Yoshimori, A.; Tanuma, S. Structure-activity relationship of human GLO I inhibitory natural flavonoids and their growth inhibitory effects (2008), Bioorg. Med. Chem., 16, 3969-3975.
[Sukdeo 2008] Sukdeo, N.; Honek, J.F. Microbial glyoxalase enzymes: metalloenzymes controlling cellular levels of methylglyoxal (2008), Drug Metabol. Drug Interact., 23, 29-50.
[Ispolnov 2008] Ispolnov, K.; Gomes, R.A.; Silva, M.S.; Freire, A.P. Extracellular methylglyoxal toxicity in Saccharomyces cerevisiae: role of glucose and phosphate ions (2008), J. Appl. Microbiol., 104, 1092-1102.
[de Hemptinne 2009] de Hemptinne, V.; Rondas, D.; Toepoel, M.; Vancompernolle, K. Phosphorylation on Thr-106 and NO-modification of glyoxalase I suppress the TNF-induced transcriptional activity of NF-kappaB (2009), Mol. Cell. Biochem., 325, 169-178.
[Inagi 2010] Inagi, R.; Kumagai, T.; Fujita, T.; Nangaku, M. The role of glyoxalase system in renal hypoxia (2010), Adv. Exp. Med. Biol., 662, 49-55.
[Takatsume 2010] Takatsume, Y.; Ohdate, T.; Maeta, K.; Nomura, W.; Izawa, S.; Inoue, Y. Calcineurin/Crz1 destabilizes Msn2 and Msn4 in the nucleus in response to Ca2+ in Saccharomyces cerevisiae (2010), Biochem. J., 427, 275-287.
[Mailankot 2009] Mailankot, M.; Padmanabha, S.; Pasupuleti, N.; Major, D.; Howell, S.; Nagaraj, R.H. Glyoxalase I activity and immunoreactivity in the aging human lens (2009), Biogerontology, 10, 711-720.
[Liu 2010] Liu, M.; Yuan, M.; Luo, M.; Bu, X.; Luo, H.B.; Hu, X. Binding of curcumin with glyoxalase I: Molecular docking, molecular dynamics simulations, and kinetics analysis (2010), Biophys. Chem., 147, 28-34.
[Louie 2010] Louie, B.; Rajamahanty, S.; Pyo, P.; Choudhury, M.; Konno, S. Mode of cytotoxic action of nephrotoxic agents: oxidative stress and glutathione-dependent enzyme (2010), BJU Int., 105, 264-268.
[Antognelli 2009] Antognelli, C.; Del Buono, C.; Ludovini, V.; Gori, S.; Talesa, V.N.; Crino, L.; Barberini, F.; Rulli, A. CYP17, GSTP1, PON1 and GLO1 gene polymorphisms as risk factors for breast cancer: an Italian case-control study (2009), BMC Cancer, 9, 115.
[Germanova 2009] Germanova, A.; Germanova, A.; Tesarova, P.; Jachymova, M.; Zvara, K.; Zima, T.; Kalousova, M. Glyoxalase I Glu111Ala polymorphism in patients with breast cancer (2009), Cancer Invest., 27, 655-660.
[Takeuchi 2010] Takeuchi, M.; Kimura, S.; Kuroda, J.; Ashihara, E.; Kawatani, M.; Osada, H.; Umezawa, K.; Yasui, E.; Imoto, M.; Tsuruo, T.; Yokota, A.; Tanaka, R.; Nagao, R.; Nakahata, T.; Fujiyama, Y.; Maekawa, T. Glyoxalase-I is a novel target against Bcr-Abl+ leukemic cells acquiring stem-like characteristics in a hypoxic environment (2010), Cell Death Differ., 17, 1211-1220.
[Davies 2009] Davies, G.F.; Juurlink, B.H.; Harkness, T.A. Troglitazone reverses the multiple drug resistance phenotype in cancer cells (2009), Drug Des. Devel. Ther., 3, 79-88.
[Engelen 2009] Engelen, L.; Ferreira, I.; Brouwers, O.; Henry, R.M.; Dekker, J.M.; Nijpels, G.; Heine, R.J.; van Greevenbroek, M.M.; van der Kallen, C.J.; Blaak, E.E.; Feskens, E.J.; ten Cate, H.; Stehouwer, C.D.; Schalkwijk, C.G. Polymorphisms in glyoxalase 1 gene are not associated with vascular complications: the Hoorn and CoDAM studies (2009), J. Hypertens., 27, 1399-1403.
[More 2009] More, S.S.; Vince, R. Inhibition of glyoxalase I: the first low-nanomolar tight-binding inhibitors (2009), J. Med. Chem., 52, 4650-4656.
[Helgager 2010] Helgager, J.; Li, J.; Lubensky, I.A.; Lonser, R.; Zhuang, Z. Troglitazone reduces glyoxalase I protein expression in glioma and potentiates the effects of chemotherapeutic agents (2010), J. Oncol., 2010, 373491.
[Bair 2010] Bair, W.B.; Cabello, C.M.; Uchida, K.; Bause, A.S.; Wondrak, G.T. GLO1 overexpression in human malignant melanoma (2010), Melanoma Res., 20, 85-96.
[Karg 2009] Karg, E.; Papp, F.; Tassi, N.; Janaky, T.; Wittmann, G.; Turi, S. Enhanced methylglyoxal formation in the erythrocytes of hemodialyzed patients (2009), Metab. Clin. Exp., 58, 976-982.
[Thornalley 2010] Thornalley, P.J.; Waris, S.; Fleming, T.; Santarius, T.; Larkin, S.J.; Winklhofer-Roob, B.M.; Stratton, M.R.; Rabbani, N. Imidazopurinones are markers of physiological genomic damage linked to DNA instability and glyoxalase 1-associated tumour multidrug resistance (2010), Nucleic Acids Res., 38, 5432-5442.
[Birkenmeier 2010] Birkenmeier, G.; Stegemann, C.; Hoffmann, R.; Guenther, R.; Huse, K.; Birkemeyer, C. Posttranslational modification of human glyoxalase 1 indicates redox-dependent regulation (2010), PLoS ONE, 5, e10399.
[Thornalley 2009] Thornalley, P.J.; Rabbani, N. Highlights and hotspots of protein glycation in end-stage renal disease (2009), Semin. Dial., 22, 400-404.
[Skapare 2011] Skapare, E.; Riekstina, U.; Liepinsh, E.; Konrade, I.; Makrecka, M.; Maurina, B.; Dambrova, M. Flow cytometric analysis of glyoxalase-1 expression in human leukocytes (2011), Cell Biochem. Funct., 29, 171-174.
[Hanssen 2014] Hanssen, N.M.; Stehouwer, C.D.; Schalkwijk, C.G. Methylglyoxal and glyoxalase I in atherosclerosis (2014), Biochem. Soc. Trans., 42, 443-449.
[Deponte 2014] Deponte, M. Glyoxalase diversity in parasitic protists (2014), Biochem. Soc. Trans., 42, 473-478.
[Honek 2014] Honek, J.F. Bacterial glyoxalase I enzymes: structural and biochemical investigations (2014), Biochem. Soc. Trans., 42, 479-484.
[Wortmann 2014] Wortmann, M.; Peters, A.S.; Hakimi, M.; Boeckler, D.; Dihlmann, S. Glyoxalase I (Glo1) and its metabolites in vascular disease (2014), Biochem. Soc. Trans., 42, 528-533.
[Chiba 2012] Chiba, T.; Ohwada, J.; Sakamoto, H.; Kobayashi, T.; Fukami, T.A.; Irie, M.; Miura, T.; Ohara, K.; Koyano, H. Design and evaluation of azaindole-substituted N-hydroxypyridones as glyoxalase I inhibitors (2012), Bioorg. Med. Chem. Lett., 22, 7486-7489.
[Holewinski 2014] Holewinski, R.J.; Creighton, D.J. Inhibition by active site directed covalent modification of human glyoxalase I (2014), Bioorg. Med. Chem., 22, 3301-3308.
[Hikita 2015] Hikita, K.; Yamada, S.; Shibata, R.; Katoh, M.; Murata, T.; Kato, K.; Tanaka, H.; Kaneda, N. Inhibitory effect of isoflavones from Erythrina poeppigiana on the growth of HL-60 human leukemia cells through inhibition of glyoxalase I (2015), Nat. Prod. Commun., 10, 1581-1584 .